Cyclo(L-tyrosyl-L-tyrosyl) (cpd31159) in ModelSEED biochemistry

formula C18H18N2O4, charge 0, mass 326.1267; SMILES O=C1N[C@@H](Cc2ccc(O)cc2)C(=O)N[C@H]1Cc1ccc(O)cc1; InChIKey NGPCLOGFGKJCBP-HOTGVXAUSA-N

Synonyms: (3S)-cis-3,6-bis-(4-hydroxy-benzyl)-piperazine-2,5-dione; (3S,6S)-3,6-bis(4-hydroxybenzyl)piperazine-2,5-dione; cYY; cyclo(L-tyrosyl-L-tyrosine); cyclo(Tyr-Tyr); cyclo-(L-Tyr)2; cyclo-(L-Tyr-L-Tyr); cyclo-(L-tyrosyl-L-tyrosine)

KEGG C20516; MetaCyc CPD-15209; ChEBI 65063

Formed in:
- 2 L-Tyrosyl-tRNA(Tyr) <=> 2 tRNA(Tyr) + Cyclo(L-tyrosyl-L-tyrosyl) (rxn40166, EC 2.3.2.21)
- 2 Charged-TYR-tRNAs <=> 2 TYR-tRNAs + Cyclo(L-tyrosyl-L-tyrosyl) (rxn42797)
Consumed in:
- NADPH + O2 + H+ + Cyclo(L-tyrosyl-L-tyrosyl) => 2 H2O + NADP + Mycocyclosin (rxn40155, EC 1.14.21.9)
- O2 + 2 H+ + 2 Reduced-ferredoxins + Cyclo(L-tyrosyl-L-tyrosyl) <=> 2 H2O + 2 Oxidized-ferredoxins + Mycocyclosin (rxn42808, EC 1.14.19.70)
- O2 + 2 H+ + Cyclo(L-tyrosyl-L-tyrosyl) + 2 reduced [2Fe-2S]-[ferredoxin] <=> 2 H2O + Mycocyclosin + 2 oxidized [2Fe-2S]-[ferredoxin] (rxn50404)